SynGO synapse annotation of Gria3
Organism: Rattus norvegicus
Type: Gene Ontology causal activity model
Rationale: Fig.9: "Electron micrographs of CA1 rat hippocampal sections demonstrating immunogold labeling for GluR3 in asymmetric axospinous synapses." - Literal: "CA1 neuropil displayed asymmetric synapses immunoreactive for GluR3, which was localized throughout both the postsynaptic density (PSD) and the synaptic cleft (Fig. 9)." Note: "The specificity of MAb:3B3 for GluR3 in brain tissue sections was demonstrated by preincubating MAb:3B3 with the GluR1, GluR2, and GluR3 fusion proteins. The GluR3 fusion protein entirely blocked the immunoreactivity of MAb:3B3 in cortical sections (Fig. 2; only CA1 shown), while this immunoreactivity was not altered with the GluR1 and GluR2 fusion proteins compared to controls in which the fusion proteins were omitted." - Based on the known transmembrane topology of the protein, the "integral component of ... membrane" term was chosen.. Experimental description: "Electron micrographs of CA1 rat hippocampal sections ..."
Gene products: Gria3

Annotated activities:
1. activity of Gria3 [electron microscopy, immunodetection assay: PMID 12761821]
   occurs in: postsynaptic density membrane (part of glutamatergic synapse (part of hippocampal formation)) [PMID 12761821]